Ligand: B4DFI2
Organism: Homo sapiens

Receptors in cell-cell communication lists:
- CLDN11 (Claudin-11): listed by OmniPath ligrecextra